Organism: Homo sapiens
Source: TRRUST v2
Content: regulatory links found by sentence-based text mining and checked by hand

Repressed targets (1):
- CDH1 (cadherin 1): PMID 20714342

Transcription factor: RBBP7 (RB binding protein 7, chromatin remodeling factor)
